Participants:
- riboflavin [riboflavin(1−)] (inside): CHEBI:57986; formula C17H19N4O6, charge -1; SMILES Cc1cc2nc3c(=O)[n-]c(=O)nc-3n(C[C@H](O)[C@H](O)[C@H](O)CO)c2cc1C
- riboflavin [riboflavin(1−)] (outside): CHEBI:57986; formula C17H19N4O6, charge -1; SMILES Cc1cc2nc3c(=O)[n-]c(=O)nc-3n(C[C@H](O)[C@H](O)[C@H](O)CO)c2cc1C
Reaction SMILES (left to right): CC1=C(C)C=C2C(=C1)/N=C1C(=O)[N-]C(=O)\N=C/1N2C[C@H](O)[C@H](O)[C@H](O)CO>>CC1=C(C)C=C2C(=C1)/N=C1C(=O)[N-]C(=O)\N=C/1N2C[C@H](O)[C@H](O)[C@H](O)CO
Status: approved, transport across a membrane, chemically balanced.

Enzymes curated in Swiss-Prot (19 proteins, 11 organisms):
- Caenorhabditis elegans: rft-2, Riboflavin transporter rft-2 (G4SDH4; experimental; PMID:23483992); rft-1, Riboflavin transporter rft-1 (Q3LFN0; experimental; PMID:23483992)
- Homo sapiens (Human): SLC52A2, Solute carrier family 52, riboflavin transporter, member 2 (Q9HAB3; experimental; PMID:20463145, PMID:22864630, PMID:23243084, PMID:24253200, PMID:27702554, PMID:41759742); SLC52A3, Solute carrier family 52, riboflavin transporter, member 3 (Q9NQ40; experimental; PMID:20463145, PMID:22273710, PMID:24264046, PMID:27702554); SLC52A1, Solute carrier family 52, riboflavin transporter, member 1 (Q9NWF4; experimental; PMID:18632736, PMID:20463145, PMID:41759742); SLC22A14, Solute carrier family 22 member 14 (Q9Y267; experimental; PMID:33882315)
- Mus musculus (Mouse): Slc22a14, Solute carrier family 22 member 14 (Q497L9; experimental; PMID:33882315); Slc52a3, Solute carrier family 52, riboflavin transporter, member 3 (Q9D6X5; by similarity); Slc52a2, Solute carrier family 52, riboflavin transporter, member 2 (Q9D8F3; by similarity)
- Ailuropoda melanoleuca (Giant panda): SLC52A3, Solute carrier family 52, riboflavin transporter, member 3 (D2HSA6; by similarity)
- Bos taurus (Bovine): SLC52A3, Solute carrier family 52, riboflavin transporter, member 3 (Q5E9R1; by similarity)
- Danio rerio (Zebrafish) (Brachydanio rerio): slc52a3a, Solute carrier family 52, riboflavin transporter, member 3-A (B0S5Y3; by similarity); slc52a3b, Solute carrier family 52, riboflavin transporter, member 3-B (Q6GMG6; by similarity)
- Osmerus mordax (Rainbow smelt) (Atherina mordax): slc52a3, Solute carrier family 52, riboflavin transporter, member 3 (C1BKZ7; by similarity)
- Papio hamadryas (Hamadryas baboon): SLC52A2, Solute carrier family 52, riboflavin transporter, member 2 (Q863Y8; by similarity)
- Rattus norvegicus (Rat): Slc52a2, Solute carrier family 52, riboflavin transporter, member 2 (B5MEV3; by similarity); Slc52a3, Solute carrier family 52, riboflavin transporter, member 3 (Q4FZU9; by similarity)
- Salmo salar (Atlantic salmon): rft2, Riboflavin transporter 2 (B5X4H8; by similarity)
- Sus scrofa (Pig): SLC52A2, Solute carrier family 52, riboflavin transporter, member 2 (Q863Y7; by similarity)

Literature: PMID:23483992, PMID:20463145

These participants make up RHEA:35015: riboflavin(in) = riboflavin(out)
Cross-references: Reactome R-HSA-3165230.5
